MetaCyc pathway: thiosulfate oxidation I (to tetrathionate)

1 reaction in ModelSEED biochemistry, ordered through shared intermediates.

1. rxn27320 | tetrathionate synthase | 2 H2S2O3 + 2 Cytochromes-C-Oxidized <=> 2 H+ + Tetrathionate + 2 Cytochromes-C-Reduced | EC 1.8.2.2

Classes: Thiosulfate Oxidation; Aerobic Respiration; ; Sulfur Compound Metabolism; Inorganic Nutrient Metabolism; Generation of Precursor Metabolite and Energy; Degradation/Utilization/Assimilation